Organism: Salmonella paratyphi A (strain AKU_12601)

Sub-pathway: (S)-tetrahydrodipicolinate from L-aspartate
Step 3 of 4: 4-hydroxy-tetrahydrodipicolinate synthase, gene dapA (SSPA0355), UniProt B5BB16, EC 4.3.3.7
  L-aspartate 4-semialdehyde + pyruvate = (2S,4S)-4-hydroxy-2,3,4,5-tetrahydrodipicolinate + H2O + H(+) [RHEA:34171]
  Location: Cytoplasm
  Evidence for the pathway: by sequence model
Step 4 of 4: 4-hydroxy-tetrahydrodipicolinate reductase, gene dapB (SSPA0062), UniProt B5BL41, EC 1.17.1.8
  (S)-2,3,4,5-tetrahydrodipicolinate + NAD(+) + H2O = (2S,4S)-4-hydroxy-2,3,4,5-tetrahydrodipicolinate + NADH + H(+) [RHEA:35323]
  (S)-2,3,4,5-tetrahydrodipicolinate + NADP(+) + H2O = (2S,4S)-4-hydroxy-2,3,4,5-tetrahydrodipicolinate + NADPH + H(+) [RHEA:35331]
  Location: Cytoplasm
  Function: Catalyzes the conversion of 4-hydroxy-tetrahydrodipicolinate (HTPA) to tetrahydrodipicolinate.
  Evidence for the pathway: by sequence model

Sub-pathway: LL-2,6-diaminopimelate from (S)-tetrahydrodipicolinate (succinylase route)
Step 1 of 3: 2,3,4,5-tetrahydropyridine-2,6-dicarboxylate N-succinyltransferase, gene dapD (SSPA0212), UniProt B5BL93, EC 2.3.1.117
  (S)-2,3,4,5-tetrahydrodipicolinate + succinyl-CoA + H2O = (S)-2-succinylamino-6-oxoheptanedioate + CoA [RHEA:17325]
  Location: Cytoplasm
  Evidence for the pathway: by sequence model
Step 3 of 3: Succinyl-diaminopimelate desuccinylase, gene dapE (SSPA0361), UniProt B5BB22, EC 3.5.1.18
  N-succinyl-(2S,6S)-2,6-diaminopimelate + H2O = (2S,6S)-2,6-diaminopimelate + succinate [RHEA:22608]
  Cofactors: Zn(2+), Co(2+)
  Evidence for the pathway: by sequence model

Sub-pathway: DL-2,6-diaminopimelate from LL-2,6-diaminopimelate
Step 1 of 1: Diaminopimelate epimerase, gene dapF (SSPA3526), UniProt B5BIV6, EC 5.1.1.7
  (2S,6S)-2,6-diaminopimelate = meso-2,6-diaminopimelate [RHEA:15393]
  Location: Cytoplasm
  Function: Catalyzes the stereoinversion of LL-2,6-diaminopimelate (L,L-DAP) to meso-diaminopimelate (meso-DAP), a precursor of L-lysine and an essential component of the bacterial peptidoglycan.
  Evidence for the pathway: by sequence model

Pathway: L-lysine biosynthesis via DAP pathway (amino-acid biosynthesis) in Salmonella paratyphi A (strain AKU_12601).
